precorrin-7 (cpd31609) in ModelSEED biochemistry

formula C44H52N4O14, charge -6, mass 860.913; SMILES CC1=C(CCC(=O)[O-])C2=N[C@@]1(C)CC1=C(CCC(=O)[O-])[C@](C)(CC(=O)[O-])C(=[NH+]1)/C=C1\N[C@@](C)([C@@H]3N=C(C2C)[C@](C)(CCC(=O)[O-])[C@H]3CC(=O)[O-])[C@@](C)(CC(=O)[O-])[C@@H]1CCC(=O)[O-]; InChIKey NNXVOJHDIACVHI-DLNMIVMTSA-H

Synonyms: precorrin-7 hexaanion

MetaCyc CPD-14845; ChEBI 71490

Formed in:
- S-Adenosyl-L-methionine + Precorrin 6B <=> CO2 + S-Adenosyl-homocysteine + precorrin-7 (rxn47487)
- S-Adenosyl-L-methionine + precorrin-6B <=> CO2 + S-Adenosyl-homocysteine + precorrin-7 (rxn50384)
Consumed in:
- S-Adenosyl-L-methionine + precorrin-7 <=> S-Adenosyl-homocysteine + 2 H+ + Precorrin 8 (rxn42977)